NLRP1-NOD2 inflammasome
Homo sapiens, CORUM

The CASP1-NLRP1-NOD2 inflammasome mediates caspase-1-dependent IL-1beta secretion in response to Bacillus anthracis infection.

Synonyms: NLRP1-NOD2-CASP1 inflammasome
Functions: pattern recognition receptor signaling pathway; positive regulation of interleukin-1 beta production; defense response to bacterium; innate immune response; positive regulation of inflammatory response; canonical inflammasome complex; cytokine precursor processing
Drugs: It was shown that a MDP challenge induces the formation of the NLRP1-NOD2 inflammasome in THP-1-derived macrophages and stimulates caspase-1 activation and IL-1beta secretion (PMID: 18511561).
Cell line: HEK293 cells
Purification: coimmunoprecipitation; molecular sieving
Reference: PMID 18511561

Subunits (3):
- NOD2 (nucleotide binding oligomerization domain containing 2): Nucleotide-binding oligomerization domain-containing protein 2
- NLRP1 (NLR family pyrin domain containing 1): NACHT, LRR and PYD domains-containing protein 1
- CASP1 (caspase 1): Caspase-1
